Organism: Homo sapiens

Subunits:
Catenin alpha-1 (CTNNA1, UniProt P35221). Associates with the cytoplasmic domain of a variety of cadherins. The association of catenins to cadherins produces a complex which is linked to the actin filament network, and which seems to be of primary importance for cadherins cell-adhesion properties. Can associate with both E- and N-cadherins. Originally believed to be a stable component of E-cadherin/catenin adhesion complexes and to mediate the linkage of cadherins to the actin cytoskeleton at adherens junctions. In contrast, cortical actin was found to be much more dynamic than E-cadherin/catenin complexes and CTNNA1 was shown not to bind to F-actin when assembled in the complex suggesting a different linkage between actin and adherens junctions components. The homodimeric form may regulate actin filament assembly and inhibit actin branching by competing with the Arp2/3 complex for binding to actin filaments. May play a crucial role in cell differentiation.
Catenin beta-1 (CTNNB1, UniProt P35222). Involved in signal transduction through the Wnt pathway. Nuclear beta-catenin it involved in transcriptional regulation by association with transcription factors of the TCF/LEF family

Enzyme or complex: Catenin (alpha) - catenin (beta) complex